Caption: Synthesis pathways are in blue. Proteolytic pathways are in red. The dotted lines represent pathways that are not well characterized. Anabolic signals activate the PI-3 Kinase/Akt/mTOR pathway resulting in protein synthesis. Inactivity and inflammatory cytokines result in activation of NF-κB and Fox-O mediated induction of genes resulting in muscle atrophy. Fox-O activates transcription of ubiquitin proteasome ligases resulting in protein degradation. PI3-Kinase/AKT phosphorylates Fox-O preventing its nuclear translocation and inhibiting its activity. Fox-O when active can inhibit the mTOR pathway. Also, mTOR pathway activation inhibits protein degradation by lysosomal caspases. Myostatin causes muscle atrophy, via activating Fox-O and inhibiting PI3-K.IGF-1= insulin like growth factor 1, BCAA= branched chain amino acids, PI3-K= phosphoinositol 3 kinase, mTOR= mammalian target of rapamycin, NF-κB= nuclear transcription factor kappa B. Fox-O= transcription factor forkhead O
Paper: Sarcopenia, Cachexia and Aging: Diagnosis, Mechanisms and Therapeutic Options. Sumbul Ali, et al. Gerontology. ;60(4):294-305. PMC4112511, F1
Pathway figure: Sarcopenia, Cachexia and Aging: Diagnosis, Mechanisms and Therapeutic Options
